Pathway figure: Mechanistic studies
Paper: Enantioselective Tail-to-Head Cyclizations Catalyzed by Dual-Hydrogen-Bond Donors. Dennis A. Kutateladze, et al. J Am Chem Soc. ;142(15):6951-6956. PMC7293861, F4

Caption: Mechanistic studies. A) One-pot competition secondary H/D KIE experiment. B) Hammett studies. In red: Relative rates of cyclization of 1b-1f promoted by catalyst 7b. In blue: Enantioselectivities (expressed as –ΔΔG‡= RTln(enantiomer ratio), T = 25 °C) in the formation of 2b-2f promoted by 7a. C) Proposed catalytic cycle based on the KIE data and the experimentally determined rate law. D) Transition state model for the pathway leading to the major enantiomeric product in the cyclization of 1d. Key bond lengths are reported in Angstroms. Calculations were carried out at PCM (CyH) – B3LYP-D3(BJ)/6-311+G(d,p) // B3LYP/6-31G(d).
